Candidate Homo sapiens genes, from OCR of the figure and alias matching: KRAS, PDK1, GRB2

Caption: Autonomously activated KRAS/MAPK signaling pathway as a result of the KRAS mutation G12C. AKT, protein kinase B; ERK, extracellular signal-regulated kinase; GAPs, GTPase-activating proteins; GDP, guanosine diphosphate; GRB2, growth factor receptor-bound protein 2; MEK, mitogen-activated protein kinase-kinase; PDK1, pyruvate dehydrogenase lipoamide kinase isozyme 1; PI3K, phosphoinositide 3-kinase; RAF, RAF kinase; RTK, receptor tyrosine kinase; SOS, son of sevenless.
Paper: Adenomyosis pathogenesis: insights from next-generation sequencing. Serdar E Bulun, et al. Hum Reprod Update. 2021 Nov-Dec;27(6):1086-1097. PMC8543024, F3
Pathway figure: Adenomyosis pathogenesis: insights from next-generation sequencing
